AMP,sulfite:(acceptor) oxidoreductase
KEGG reaction R04927

Equation:
2 Ferricytochrome c + Selenite + AMP <=> 2 Ferrocytochrome c + Adenylyl selenate

Compounds:
AMP (C00020, C10H14N5O7P)
Ferricytochrome c (C00125, C42H44FeN8O8S2R4)
Ferrocytochrome c (C00126, C42H44FeN8O8S2R4)
Selenite (C05684, SeO3)
Adenylyl selenate (C05686, C10H14N5O10PSe)

Substrate-product pairs:
Ferricytochrome c / Ferrocytochrome c (RC00016)
AMP / Adenylyl selenate (RC01239)

Enzymes:
adenylyl-sulfate reductase (EC 1.8.99.2)

Orthologs:
adenylylsulfate reductase, subunit A (aprA, K00394)
adenylylsulfate reductase, subunit B (aprB, K00395)
